A biochemical reaction

## Equation
trans-2,3-Dehydroacyl-CoA + NADP+ <=> (2E,4Z)-2,4-Dienoyl-CoA + NADPH + H+

## Compounds
- NADPH (C00005, C21H30N7O17P3)
- NADP+ (C00006, C21H29N7O17P3)
- H+ (C00080, H)
- trans-2,3-Dehydroacyl-CoA (C00658, C24H37N7O17P3SR)
- (2E,4Z)-2,4-Dienoyl-CoA (C22258, C26H39N7O17P3SR)

The reaction described above: (2E)-2-enoyl-CoA:NADP+ 4-oxidoreductase
KEGG reaction R12620

## Enzymes
- 2,4-dienoyl-CoA reductase [(2E)-enoyl-CoA-producing] (EC 1.3.1.34)
